# Ephb1
Organism: Mus musculus
Protein name: Ephrin type-B receptor 1

Receptors in cell-cell communication lists:
1. Efna3 (Ephrin-A3): listed by Baccin 2020, OmniPath ligrecextra; most lists have ligand and receptor the other way round; membrane ligand; curators' verdict: not expressed
2. Efnb1 (Ephrin-B1): listed by Baccin 2020, ConnectomeDB2025; most lists have ligand and receptor the other way round; inferred from the human pair; membrane ligand; curators' verdict: correct; PMID 15777695, 22568954, 9330863
3. Efnb2 (Ephrin-B2): listed by Baccin 2020, ConnectomeDB2025; most lists have ligand and receptor the other way round; inferred from the human pair; membrane ligand; curators' verdict: correct; PMID 15777695, 22568954, 9330863
4. Efna4 (Ephrin-A4): listed by ConnectomeDB2025; inferred from the human pair; PMID 22568954
5. Efna5 (Ephrin-A5): listed by Baccin 2020; most lists have ligand and receptor the other way round; membrane ligand; curators' verdict: incorrect
6. Efnb3 (Ephrin-B3): listed by ConnectomeDB2025; most lists have ligand and receptor the other way round; inferred from the human pair; PMID 22568954